TRIM44 (TRIM family member 44)
Homo sapiens, CollecTRI2

Regulator class: other regulator or complex
Content: signed links from curated resources and from text mining of abstracts (ExTRI2); counts in brackets are statements of an increase or a decrease

Activated targets (1):
- IFNB1 (interferon beta 1): GOA; PMID 23460740
